Pathway: UMP biosynthesis via de novo pathway
Organism: Bartonella quintana (strain Toulouse) (Rochalimaea quintana)

Class: Pyrimidine metabolism

Sub-pathway: (S)-dihydroorotate from bicarbonate
Step 1 of 3: Carbamoyl phosphate synthase small chain, gene carA (BQ09220), UniProt Q6FZ66, EC 6.3.5.5
  hydrogencarbonate + L-glutamine + 2 ATP + H2O = carbamoyl phosphate + L-glutamate + 2 ADP + phosphate + 2 H(+) [RHEA:18633]
  L-glutamine + H2O = L-glutamate + NH4(+) [RHEA:15889]
  Function: Small subunit of the glutamine-dependent carbamoyl phosphate synthetase (CPSase). CPSase catalyzes the formation of carbamoyl phosphate from the ammonia moiety of glutamine, carbonate, and phosphate donated by ATP, constituting the first step of 2 biosynthetic pathways, one leading to arginine and/or urea and the other to pyrimidine nucleotides. The small subunit (glutamine amidotransferase) binds and cleaves glutamine to supply the large subunit with the substrate ammonia.
  Evidence for the pathway: by sequence model
Step 2 of 3: Aspartate carbamoyltransferase catalytic subunit, gene pyrB (BQ06380), UniProt Q6FZS5, EC 2.1.3.2
  carbamoyl phosphate + L-aspartate = N-carbamoyl-L-aspartate + phosphate + H(+) [RHEA:20013]
  Function: Catalyzes the condensation of carbamoyl phosphate and aspartate to form carbamoyl aspartate and inorganic phosphate, the committed step in the de novo pyrimidine nucleotide biosynthesis pathway.
  Evidence for the pathway: by sequence model

Sub-pathway: orotate from (S)-dihydroorotate (quinone route)
Step 1 of 1: Dihydroorotate dehydrogenase (quinone), gene pyrD (BQ02890), UniProt Q6G159, EC 1.3.5.2
  (S)-dihydroorotate + a quinone = orotate + a quinol [RHEA:30187]
  Cofactors: FMN
  Location: Cell membrane; Peripheral membrane protein
  Evidence for the pathway: by sequence model

Sub-pathway: UMP from orotate
Step 1 of 2: Orotate phosphoribosyltransferase, gene pyrE (BQ04240), UniProt Q6G086, EC 2.4.2.10
  orotidine 5'-phosphate + diphosphate = orotate + 5-phospho-alpha-D-ribose 1-diphosphate [RHEA:10380]
  Cofactors: Mg(2+)
  Function: Catalyzes the transfer of a ribosyl phosphate group from 5-phosphoribose 1-diphosphate to orotate, leading to the formation of orotidine monophosphate (OMP).
  Evidence for the pathway: by sequence model
